Relations of Homo sapiens PSPN in Comparative Toxicogenomics Database, through Pathway Commons

PSPN is affected by Arsenic [PMID 24675094]; Copper [PMID 24690739]; N(alpha)-methyl-L-tryptophan [PMID 31054353]; Resveratrol [PMID 23557933]; aristolochic acid A [PMID 33212167]; benzo[a]pyrene [PMID 27901495]; copper(II) sulfate [PMID 19549813]; disulfiram [PMID 24690739]; endosulfan [PMID 26615145]; rotenone [PMID 29955902]; tris(2-butoxyethyl) phosphate [PMID 29024780]; urethane [PMID 28818685]; valproic acid [PMID 29154799].